Transport, extracellular in Homo sapiens (part 13 of 20)
Subsystem of Recon3D flux-consistent model, a genome-scale metabolic model of Homo sapiens, version 3.01. It holds 2652 reactions and 291 genes.

- 5(S)-Hydroperoxyeicosatetraenoic Acid [cytosol] ⇌ 5(S)-Hydroperoxyeicosatetraenoic Acid [extracellular space]. Transport of 5(S)-HPETE, Diffusion, no gene assigned. no evidence for such reaction,diffusion is assumed.
- H2O [cytosol] + ATP [cytosol] + Cholesta-5,7-Dien-3Beta-Ol [cytosol] → H+ [cytosol] + ADP [cytosol] + Orthophosphate [cytosol] + Cholesta-5,7-Dien-3Beta-Ol [extracellular space]. Transport of Cholesta-5, 7-Dien-3Beta-Ol, Active Transport (EC 3.1.1.4), no gene assigned. no evidence for such reaction, transport mechanism similar to cholesterol is assumed.
- Cholesta-5,7-Dien-3Beta-Ol [cytosol] ⇌ Cholesta-5,7-Dien-3Beta-Ol [extracellular space]. Transport of Cholesta-5, 7-Dien-3Beta-Ol, Diffusion, no gene assigned. no evidence for such reaction,diffusion is assumed.
- D-Arabitol [extracellular space] ⇌ D-Arabitol [cytosol]. D-Arabitol Transport via Diffusion, no gene assigned. pentose sugar, same as ribose
- H+ [extracellular space] + D-Arabitol [extracellular space] ⇌ H+ [cytosol] + D-Arabitol [cytosol]. D-Arabitol Transport in via Proton Symporter, no gene assigned. pentose sugar, same as ribose
- N-Acetyl-L-Glutamate [cytosol] ⇌ N-Acetyl-L-Glutamate [extracellular space]. Transport of N-Acetyl-L-Glutamate, Diffusion, no gene assigned. no evidence for such reaction,diffusion is assumed.
- Acetyl-Glycine [cytosol] ⇌ Acetyl-Glycine [extracellular space]. Extracellular Transport of Acetyl-Glycine, no gene assigned. PMID 24816252. diffusion of acetylglycine for secretion into blood
- Acetyl-L-Lysine [mitochondrion] ⇌ Acetyl-L-Lysine [cytosol]. Intracellular Transport of Acetyl-Lysine, no gene assigned. no evidence for such reaction,diffusion is assumed.
- Acetyl-L-Lysine [cytosol] ⇌ Acetyl-L-Lysine [extracellular space]. Transport of Acetyl-Lysine, Extracellular, no gene assigned. no evidence for such reaction,diffusion is assumed.
- N(2)-Acetyl-L-Ornithine [cytosol] ⇌ N(2)-Acetyl-L-Ornithine [extracellular space]. Diffusion of N(2)-Acetyl-L-Ornithine, no gene assigned. no evidence for such reaction, diffusion assumed.
- Acetyl-Threonine [cytosol] ⇌ Acetyl-Threonine [extracellular space]. Extracellular Transport of Acetyl-Threonine, no gene assigned. PMID 24816252. diffusion of acetyl-threonine for secretion into blood
- Adipic Acid [cytosol] ⇌ Adipic Acid [extracellular space]. Transport of Adipic Acid, Diffusion, no gene assigned. simple diffusion of fatty acids freely across membranes
- 2-Hydroxyadipic Acid [cytosol] ⇌ 2-Hydroxyadipic Acid [extracellular space]. Secretion of 2-Hydroxyadipic Acid, no gene assigned. no evidence for such reaction,diffusion is assumed.
- Allantoin [cytosol] ⇌ Allantoin [extracellular space]. Transport of Allantoin, no gene assigned. no evidence for such reaction, diffusion assumed.
- S-Adenosyl-L-Methionine [cytosol] ⇌ S-Adenosyl-L-Methionine [extracellular space]. Transport of S-Adenosyl-L-Methionine, Paracellular Transport, no gene assigned. PMID 15901349. This low cell accumulation supports the finding of paracellular transport as the only mode of cell membrane transport. Increased hepatocellular protection for SAMe may be accomplished by converting SAMe to a more lipid-soluble prodrug.
- Histamine + S-Adenosyl-L-Methionine → H+ + S-Adenosyl-L-Homocysteine + N(Tele)-Methylhistaminium in the extracellular space. S-Adenosyl-L-Methionine:Histamine N-Tele-Methyltransferase, Extracellular, encoded by HNMT. PMID 12358773. possible existence of a membrane-bound form of the HNMT proteins in neuronal cells
- S-Adenosyl-L-Homocysteine [extracellular space] ⇌ S-Adenosyl-L-Homocysteine [cytosol]. Transport of S-Adenosyl-L-Homocysteine, no gene assigned.
- N(Tele)-Methylhistaminium [cytosol] ⇌ N(Tele)-Methylhistaminium [extracellular space]. Facilitated Diffusion Through Uniport Oct1 into Extracellular Space (EC 3.6.3.44), encoded by SLC22A3. PMID 12883891, 16648665. Uniport transport for histamine, also possibly used for methyl-histamine transport ("solute carrier family 22 (organic cation transporter), member 2 - Polyspecific organic cation transporters in the liver, kidney, intestine, and other organs are critical for elimination of many endogenous small organic cations as well as a wide array of drugs and environmental toxins. This gene is one of three similar cation transporter genes located in a cluster on chromosome 6. The encoded protein contains twelve putative transmembrane domains and is a plasma integral membrane protein. It is found primarily 
- 19-Hydroxyandrost-4-Ene-3,17-Dione [cytosol] ⇌ 19-Hydroxyandrost-4-Ene-3,17-Dione [extracellular space]. Secretion of 19-Hydroxyandrost-4-Ene-3, 17-Dione, no gene assigned. no evidence for such reaction,diffusion is assumed.
- Sodium [cytosol] + Biliverdin [cytosol] ⇌ Sodium [extracellular space] + Biliverdin [extracellular space]. Transport of Biliverdin, no gene assigned. no evidence for such reaction, similar transport as bilirubin is assumed.
- (S)-2-Aminobutanoate [cytosol] ⇌ (S)-2-Aminobutanoate [extracellular space]. (S)-2-Aminobutanoate, no gene assigned. no evidence for such reaction,diffusion is assumed.
- Sodium [cytosol] + N-Acetylmethionine [cytosol] ⇌ Sodium [extracellular space] + N-Acetylmethionine [extracellular space]. Transport of N-Acetylmethionine, Extracellular, encoded by SLC13A3. PMID 15337171, 21554324. Transport of N-acetylaspartate via murine sodium/dicarboxylate cotransporter NaDC3 and expression of this transporter and aspartoacylase II in ocular tissues in mouse.
- H2O [cytosol] + ATP [cytosol] + Deoxycholate [cytosol] → H+ [cytosol] + ADP [cytosol] + Orthophosphate [cytosol] + Deoxycholate [extracellular space]. Transport of Deoxycholate, encoded by ABCB11 or ABCC3 or ABCC11. ABC transport for bile acids
- H2O [cytosol] + ATP [cytosol] + 13-L-Hydroperoxylinoleic Acid [cytosol] → H+ [cytosol] + ADP [cytosol] + Orthophosphate [cytosol] + 13-L-Hydroperoxylinoleic Acid [extracellular space]. Transport of 13(S)-HPODE, Active, no gene assigned. PMID 9831619, 5555776, 23104810. Energy required for efflux of long chain fatty acids. We surmised that E. coli already possesses the ability to secrete FFA via native drug efflux pumps or other transport machinery and sought to identify the genes responsible in this study such that they could be overexpressed to allow improved production of FFA.
- 13-L-Hydroperoxylinoleic Acid [cytosol] ⇌ 13-L-Hydroperoxylinoleic Acid [extracellular space]. Transport of 13(S)-HPODE, Diffusion, no gene assigned. no evidence for such reaction,diffusion is assumed.
- H2O [cytosol] + ATP [cytosol] + 5-Hydroxyeicosatetraenoate [cytosol] → H+ [cytosol] + ADP [cytosol] + Orthophosphate [cytosol] + 5-Hydroxyeicosatetraenoate [extracellular space]. Transport of 5(S)-HETE, Active Transport, no gene assigned. PMID 9831619, 5555776, 23104810. Energy required for efflux of long chain fatty acids. We surmised that E. coli already possesses the ability to secrete FFA via native drug efflux pumps or other transport machinery and sought to identify the genes responsible in this study such that they could be overexpressed to allow improved production of FFA.
- 5-Hydroxyeicosatetraenoate [cytosol] ⇌ 5-Hydroxyeicosatetraenoate [extracellular space]. Transport of 5(S)-HETE, Diffusion, no gene assigned. no evidence for such reaction,diffusion is assumed.
- H2O [cytosol] + ATP [cytosol] + Taurodeoxycholic Acid [cytosol] → H+ [cytosol] + ADP [cytosol] + Orthophosphate [cytosol] + Taurodeoxycholic Acid [extracellular space]. Transport of Taurodeoxycholate, encoded by ABCB11 or ABCC3 or ABCC11. ABC transport for bile acids
- H+ [cytosol] + Lipoxin A4 [cytosol] ⇌ H+ [extracellular space] + Lipoxin A4 [extracellular space]. Transport of Lipoxin A4, Proton Symport, no gene assigned. PMID 7810593. This influx was sensitive to a number of anionic inhibitors, including 3,5-diiodosalicylic acid (K0.5 12 microM), pentachlorophenol (K0.5 25 microM), alpha-cyano-beta-(1-phenylindol-3-yl) acrylic acid, and the organomercurial agents mersalyl (K0.5 110 microM) and p-hydroxy-mercuribenzoate. Influx, which was Na+ and membrane voltage independent, exhibited a striking dependence on pH (negative log of dissociation 5.9), results compatible with an H+ + LXA4 anion cotransport system. The LXA4 carrier did not appear to interact with arachidonic acid, prostaglandin E2, 15(S)-hydroxy-(5Z,8Z,11Z,13E)-e
- H+ [cytosol] + Lipoxin B4 [cytosol] ⇌ H+ [extracellular space] + Lipoxin B4 [extracellular space]. Transport of Lipoxin B4, Proton Symport, no gene assigned. PMID 7810593. This influx was sensitive to a number of anionic inhibitors, including 3,5-diiodosalicylic acid (K0.5 12 microM), pentachlorophenol (K0.5 25 microM), alpha-cyano-beta-(1-phenylindol-3-yl) acrylic acid, and the organomercurial agents mersalyl (K0.5 110 microM) and p-hydroxy-mercuribenzoate. Influx, which was Na+ and membrane voltage independent, exhibited a striking dependence on pH (negative log of dissociation 5.9), results compatible with an H+ + LXA4 anion cotransport system. The LXA4 carrier did not appear to interact with arachidonic acid, prostaglandin E2, 15(S)-hydroxy-(5Z,8Z,11Z,13E)-e
- Anandamide [cytosol] ⇌ Anandamide [extracellular space]. Transport of Anandamide, Diffusion, no gene assigned. PMID 15979096, 15930521. Anandamide (AEA) uptake has been described over the last decade to occur by facilitated diffusion, but a protein has yet to be isolated.
- H2O [cytosol] + ATP [cytosol] + 5,6-Epoxy-8,11,14-eicosatrienoic Acid [cytosol] → H+ [cytosol] + ADP [cytosol] + Orthophosphate [cytosol] + 5,6-Epoxy-8,11,14-eicosatrienoic Acid [extracellular space]. Transport of 5, 6-EET, Active Transport, no gene assigned. PMID 9831619, 5555776, 23104810. Energy required for efflux of long chain fatty acids. We surmised that E. coli already possesses the ability to secrete FFA via native drug efflux pumps or other transport machinery and sought to identify the genes responsible in this study such that they could be overexpressed to allow improved production of FFA.
- 5,6-Epoxy-8,11,14-eicosatrienoic Acid [cytosol] ⇌ 5,6-Epoxy-8,11,14-eicosatrienoic Acid [extracellular space]. Transport of 5, 6-EET, Diffusion, no gene assigned. no evidence for such reaction,diffusion is assumed.
- 8,9-Epoxyeicosatrienoic Acid [cytosol] ⇌ 8,9-Epoxyeicosatrienoic Acid [extracellular space]. Transport of 8, 9-EET, Diffusion, no gene assigned. no evidence for such reaction,diffusion is assumed.
- H2O [cytosol] + ATP [cytosol] + 8,9-Epoxyeicosatrienoic Acid [cytosol] → H+ [cytosol] + ADP [cytosol] + Orthophosphate [cytosol] + 8,9-Epoxyeicosatrienoic Acid [extracellular space]. Transport of 8, 9-EET, Active Transport, no gene assigned. PMID 9831619, 5555776, 23104810. Energy required for efflux of long chain fatty acids. We surmised that E. coli already possesses the ability to secrete FFA via native drug efflux pumps or other transport machinery and sought to identify the genes responsible in this study such that they could be overexpressed to allow improved production of FFA.
- H2O [cytosol] + ATP [cytosol] + 9,10-Epoxyoctadecenoic acid (9(10)-EpOME) [cytosol] → H+ [cytosol] + ADP [cytosol] + Orthophosphate [cytosol] + 9,10-Epoxyoctadecenoic acid (9(10)-EpOME) [extracellular space]. Transport of 9 (10)-Epome, Active Transport, no gene assigned. PMID 9831619, 5555776, 23104810. Energy required for efflux of long chain fatty acids. We surmised that E. coli already possesses the ability to secrete FFA via native drug efflux pumps or other transport machinery and sought to identify the genes responsible in this study such that they could be overexpressed to allow improved production of FFA.
- 9,10-Epoxyoctadecenoic acid (9(10)-EpOME) [cytosol] ⇌ 9,10-Epoxyoctadecenoic acid (9(10)-EpOME) [extracellular space]. Transport of 9 (10)-Epome, Diffusion, no gene assigned. no evidence for such reaction,diffusion is assumed.
- H2O [cytosol] + ATP [cytosol] + (9Z)-12,13-Epoxyoctadecenoic acid (12(13)-EpOME) [cytosol] → H+ [cytosol] + ADP [cytosol] + Orthophosphate [cytosol] + (9Z)-12,13-Epoxyoctadecenoic acid (12(13)-EpOME) [extracellular space]. Transport of 12 (13)-Epome, FATP, no gene assigned. PMID 9831619, 5555776, 23104810. Energy required for long chain fatty acid efflux. We surmised that E. coli already possesses the ability to secrete FFA via native drug efflux pumps or other transport machinery and sought to identify the genes responsible in this study such that they could be overexpressed to allow improved production of FFA
- (9Z)-12,13-Epoxyoctadecenoic acid (12(13)-EpOME) [cytosol] ⇌ (9Z)-12,13-Epoxyoctadecenoic acid (12(13)-EpOME) [extracellular space]. Transport of 12 (13)-Epome, Diffusion, no gene assigned.
- 6-Oxo-Prostaglandin F1Alpha [endoplasmic reticulum] ⇌ 6-Oxo-Prostaglandin F1Alpha [cytosol]. Transport of 6-Oxo-Prostaglandin F1Alpha, Intracellular, no gene assigned. no evidence for such reaction,diffusion is assumed.
- H2O [cytosol] + ATP [cytosol] + 5Beta-Cholestane-3Alpha,7Alpha,12Alpha,24S,25-Pentol [cytosol] → H+ [cytosol] + ADP [cytosol] + Orthophosphate [cytosol] + 5Beta-Cholestane-3Alpha,7Alpha,12Alpha,24S,25-Pentol [extracellular space]. Transport of 5Beta-Cholestane-3Alpha, 7Alpha, 12Alpha, 24S, 25-Pentol, Active Transport, encoded by ABCB11 or ABCC3 or ABCC11. bile acid transport by ABC transporter
- H2O [cytosol] + ATP [cytosol] + 8-Dehydrocholesterol [cytosol] → H+ [cytosol] + ADP [cytosol] + Orthophosphate [cytosol] + 8-Dehydrocholesterol [extracellular space]. Active Transport of 8-Dehydrocholesterol, no gene assigned. no evidence for such reaction, transport mechanism similar to cholesterol is assumed.
- 8-Dehydrocholesterol [cytosol] ⇌ 8-Dehydrocholesterol [extracellular space]. Transport of 8-Dehydrocholesterol, Diffusion, no gene assigned.
- N-Acetyl-L-Asparagine [cytosol] ⇌ N-Acetyl-L-Asparagine [extracellular space]. Transport of N-Acetyl-L-Asparagine, no gene assigned. no evidence for such reaction,diffusion is assumed.
- Beta-Hydroxy-Beta-Methylbutyrate [cytosol] ⇌ Beta-Hydroxy-Beta-Methylbutyrate [extracellular space]. Transport for Beta-Hydroxy-Beta-Methylbutyrate, no gene assigned. no evidence for such reaction,diffusion is assumed.
- H2O [cytosol] + ATP [cytosol] + 6-Trans-Leukotriene B4 (5S,12R-Dihydroxy-6E,8E,10E,14Z-Eicosatetraenoic Acid) [cytosol] → H+ [cytosol] + ADP [cytosol] + Orthophosphate [cytosol] + 6-Trans-Leukotriene B4 (5S,12R-Dihydroxy-6E,8E,10E,14Z-Eicosatetraenoic Acid) [extracellular space]. Transport of 6-Trans-Leukotriene B4, Active Transport, no gene assigned. PMID 7966417. The transport of leukotriene C4 (LTC4) in membrane vesicles prepared from KCP-4 cells was facilitated by an ATP-dependent pump that appeared very similar to the GS-X pump. Transport mechanism similar to LTC4 is assumed.
- H2O [cytosol] + ATP [cytosol] + Cis,Cis-11,14-Eicosadienoic Acid [cytosol] → H+ [cytosol] + ADP [cytosol] + Orthophosphate [cytosol] + Cis,Cis-11,14-Eicosadienoic Acid [extracellular space]. Transport of Cis, Cis-11, 14-Eicosadienoyl Coenzyme A, Active Transport, no gene assigned. PMID 24653705, 9831619, 5555776, 23104810. energy required for efflux of long chain fatty acids. We surmised that E. coli already possesses the ability to secrete FFA via native drug efflux pumps or other transport machinery and sought to identify the genes responsible in this study such that they could be overexpressed to allow improved production of FFA.
- Cis,Cis-11,14-Eicosadienoic Acid [cytosol] ⇌ Cis,Cis-11,14-Eicosadienoic Acid [extracellular space]. Transport of Cis, Cis-11, 14-Eicosadienoyl Coenzyme A, Diffusion, no gene assigned. no evidence for such reaction,diffusion is assumed.
- Androsterone Sulfate [cytosol] ⇌ Androsterone Sulfate [extracellular space]. Transport of Androsterone Sulfate, no gene assigned. PMID 20649839, 16317684.
- H2O [cytosol] + ATP [cytosol] + 5,12,20-Trihete [cytosol] → H+ [cytosol] + ADP [cytosol] + Orthophosphate [cytosol] + 5,12,20-Trihete [extracellular space]. Transport of 5, 12, 20-Trihete, Active Transport, no gene assigned. PMID 7966417. The transport of leukotriene C4 (LTC4) in membrane vesicles prepared from KCP-4 cells was facilitated by an ATP-dependent pump that appeared very similar to the GS-X pump. Transport mechanism similar to LTC4 is assumed.
- H2O [cytosol] + ATP [cytosol] + Leukotriene B5 [cytosol] → H+ [cytosol] + ADP [cytosol] + Orthophosphate [cytosol] + Leukotriene B5 [extracellular space]. Transport of Leukotriene B5, Active Transport, no gene assigned. PMID 7966417. The transport of leukotriene C4 (LTC4) in membrane vesicles prepared from KCP-4 cells was facilitated by an ATP-dependent pump that appeared very similar to the GS-X pump. Transport mechanism similar to LTC4 is assumed.
- Cortisone [cytosol] ⇌ Cortisone [extracellular space]. Extracellular Transport of Cortisone, no gene assigned. PMID 20649839, 16317684.
- H2O [cytosol] + ATP [cytosol] + Dodecanedioic Acid [cytosol] → H+ [cytosol] + ADP [cytosol] + Orthophosphate [cytosol] + Dodecanedioic Acid [extracellular space]. Transport of Dodecanedioic Acid by FATP, no gene assigned. PMID 24653705, 9831619, 5555776, 23104810. ABC transport for long chain fatty acids
- Dodecanedioic Acid [cytosol] ⇌ Dodecanedioic Acid [extracellular space]. Transport of Dodecanedioic Acid by Diffusion, no gene assigned.
- N-Formimidoyl-L-Glutamate [cytosol] ⇌ N-Formimidoyl-L-Glutamate [extracellular space]. Transport of N-Formimidoyl-L-Glutamate, no gene assigned. no evidence for such reaction,diffusion is assumed.
- Galactitol [cytosol] ⇌ Galactitol [extracellular space]. Transport of Galactitol, no gene assigned. no evidence for such reaction,diffusion is assumed.
- D-Glycerate [cytosol] ⇌ D-Glycerate [extracellular space]. Transport of D-Glycerate, Diffusion, no gene assigned. PMID 9776. no evidence for such reaction, transport mechanism similar to glycerol is assumed. Glycerol appeared to be transported by two mechanisms: (i) by facilitated diffusion with permeability depending on glycerol concentration, and (ii) by an unspecific pathway, presumably representing the diffusion of individual glycerol molecules through the membrane with permeability independent of glycerol concentration.
- 2 H+ [cytosol] + Glycerol 2-Phosphate [cytosol] ⇌ 2 H+ [extracellular space] + Glycerol 2-Phosphate [extracellular space]. Transport of Glycerol-2-Phosphate, no gene assigned. no evidence found for such transport. Glycerol-2-phosphate is a charged molecule, so proton symport is suggested
- Glycolate [cytosol] ⇌ Glycolate [extracellular space]. Diffusion of Glycolate, no gene assigned. Glycolic acid (or hydroxyacetic acid) is the smallest alpha-hydroxy acid (AHA). In its pure form, glycolic acid is a colorless crystalline solid. Due to its excellent capability to penetrate skin, glycolic acid finds applications in skin care products, most often as a chemical peel. Glycolic acid is also used for tattoo removal. (HMDB00115). No evidence for such reaction, diffusion is assumed.
- H2O [cytosol] + ATP [cytosol] + Hexadecanediocacid [cytosol] → H+ [cytosol] + ADP [cytosol] + Orthophosphate [cytosol] + Hexadecanediocacid [extracellular space]. Transport of Hexadecanediocacid by FATP, no gene assigned. PMID 24653705, 9831619, 5555776, 23104810. energy involved in long chain fatty acid efflux. We surmised that E. coli already possesses the ability to secrete FFA via native drug efflux pumps or other transport machinery and sought to identify the genes responsible in this study such that they could be overexpressed to allow improved production of FFA.
- Hexadecanediocacid [cytosol] ⇌ Hexadecanediocacid [extracellular space]. Transport of Hexadecanediocacid by Diffusion, no gene assigned. PMID 10331655, 11478366. free fatty acids transported by simple diffusion, fatty acid transport proteins may be involved. Depends on the physiological concentration of these fatty acids.
- Homogentisate [cytosol] ⇌ Homogentisate [extracellular space]. Transport of Homogentisate, no gene assigned. no evidence for such reaction,diffusion is assumed.
- Homocitrulline [cytosol] ⇌ Homocitrulline [extracellular space]. Transport of Homocitrulline, no gene assigned. no evidence for such reaction,diffusion is assumed.
- H+ [extracellular space] + 3-(3-Hydroxy-Phenyl)Propionate [extracellular space] ⇌ H+ [cytosol] + 3-(3-Hydroxy-Phenyl)Propionate [cytosol]. 3- (3-Hydroxyphenyl)Propionate Transport via Proton Symport, Reversible into Caco 2 Cells, no gene assigned. PMID 15479001, 12663291, 12739169. It was previously reported that m-coumaric acid, m-hydroxyphenylpropionic acid (mHPP), and 3,4-dihydroxyphenylpropionic acid (DHPP) are major metabolites of ingested caffeic acid formed by gut microflora and would be transported by the monocarboxylic acid transporter (MCT).
- Hexanoyl Coenzyme A (N-C6:0Coenzyme A) [cytosol] ⇌ Hexanoyl Coenzyme A (N-C6:0Coenzyme A) [extracellular space]. Transport of Hexanoate, Cytosol, no gene assigned.
- Indole-3-Acetate [cytosol] ⇌ Indole-3-Acetate [extracellular space]. Transport of Indole-3-Acetate, no gene assigned. no evidence for such reaction, diffusion is assumed.
- H2O [cytosol] + ATP [cytosol] + W-Carboxy Leukotriene B4 [cytosol] → H+ [cytosol] + ADP [cytosol] + Orthophosphate [cytosol] + W-Carboxy Leukotriene B4 [extracellular space]. Transport of W-Carboxy Leukotriene B4, Active Transport, no gene assigned. PMID 7966417. The transport of leukotriene C4 (LTC4) in membrane vesicles prepared from KCP-4 cells was facilitated by an ATP-dependent pump that appeared very similar to the GS-X pump. Transport mechanism similar to LTC4 is assumed.
- H2O [endoplasmic reticulum] + ATP [endoplasmic reticulum] + W-Hydroxyl Leukotriene B4 [endoplasmic reticulum] → ADP [endoplasmic reticulum] + H+ [endoplasmic reticulum] + Orthophosphate [endoplasmic reticulum] + W-Hydroxyl Leukotriene B4 [cytosol]. Transport of W-Hydroxyl Leukotriene B4, Intracellular Transport, no gene assigned. PMID 7966417. The transport of leukotriene C4 (LTC4) in membrane vesicles prepared from KCP-4 cells was facilitated by an ATP-dependent pump that appeared very similar to the GS-X pump. Transport mechanism similar to LTC4 is assumed.
- H2O [cytosol] + ATP [cytosol] + W-Hydroxyl Leukotriene B4 [cytosol] → H+ [cytosol] + ADP [cytosol] + Orthophosphate [cytosol] + W-Hydroxyl Leukotriene B4 [extracellular space]. Transport of W-Hydroxyl Leukotriene B4, Active Transport, no gene assigned. PMID 7966417. The transport of leukotriene C4 (LTC4) in membrane vesicles prepared from KCP-4 cells was facilitated by an ATP-dependent pump that appeared very similar to the GS-X pump. Transport mechanism similar to LTC4 is assumed.
- Sodium [cytosol] + L-Pipecolic Acid [cytosol] ⇌ Sodium [extracellular space] + L-Pipecolic Acid [extracellular space]. Transport of L-Pipecolic Acid by Sodium Symport, Extracellular, no gene assigned. PMID 7464982.
- H2O [cytosol] + ATP [cytosol] + 5Alpha-Cholest-7-En-3Beta-Ol [cytosol] → H+ [cytosol] + ADP [cytosol] + Orthophosphate [cytosol] + 5Alpha-Cholest-7-En-3Beta-Ol [extracellular space]. Transport of Lathosterol, Energy Dependant, no gene assigned. no evidence for such reaction,similar transport mechanism is assumed, as Lathosterol is cholesterol precursor.
- 5Alpha-Cholest-7-En-3Beta-Ol [cytosol] ⇌ 5Alpha-Cholest-7-En-3Beta-Ol [extracellular space]. Transport of Lathosterol, Diffusion, no gene assigned. no evidence for such reaction,diffusion is assumed.
- (R)-Mevalonate [cytosol] ⇌ (R)-Mevalonate [extracellular space]. Transport of (R)-Mevalonate, no gene assigned. PMID 3643925. The transport of mevalonate resembled that of other anions in that it was inhibitable by DIDS. It seems unlikely that this transport requires gradients of K+, H, or Na+ because the ionophores valinomycin (40), 1799 (41), and monensin (40) had little effect on transport activity. We have not yet determined if other ions are required for the enhanced mevalonate uptake. Definitive proof for the expression of a transporter (in contrast to increased cellular metabolism or decreased mevalonate efflux) and its detailed characterization will require uncoupling transport and metabolic processes by part
- 3 Sodium [cytosol] + N-Acetyl-L-Aspartate [cytosol] ⇌ 3 Sodium [extracellular space] + N-Acetyl-L-Aspartate [extracellular space]. Transport of N-Acetyl-L-Aspartate, no gene assigned. PMID 15836629. We investigated in the present study the transport characteristics of N-acetyl-L-aspartate in primary cultures of astrocytes from rat cerebral cortex and the involvement of NA+-coupled high-affinity carboxylate transporter NaC3 (formerly known as NaDC3) responsible for N-acetyl-L-aspartate transport. NA+-activation kinetics revealed that the NA+ to-N-acetyl-L-aspartate stoichiometry was 3 : 1 and concentration of Na+ necessary for half-maximal transport (KNA m) was 70 mm. NA+-dependent N-acetyl-L-aspartate transport was competitively inhibited by succinate with an inhibitory constant (Ki) of 1
- N-(Omega)-Hydroxyarginine [cytosol] ⇌ N-(Omega)-Hydroxyarginine [extracellular space]. Transport of N- (Omega)-Hydroxyarginine, Diffusion, no gene assigned. no evidence for such reaction,diffusion is assumed.
- H+ [cytosol] + Oxaloacetate [cytosol] ⇌ H+ [extracellular space] + Oxaloacetate [extracellular space]. Transport of Oxaloacetate, Proton Symport, no gene assigned. PMID 10722937. I therefore point out that, if only oxaloacetate is to be transported from the mitochondrial matrix to the cytosol, then it is necessary to also make use of other carrier proteins in the inner mitochondrial membrane, namely, the dicarboxylate transporter and the phosphate transporter.
- Phenylacetate [cytosol] ⇌ Phenylacetate [extracellular space]. Transport of Phenylacetate by Diffusion, no gene assigned. no evidence for such reaction,diffusion is assumed.
- Erythro-5-Hydroxy-L-Lysine [cytosol] ⇌ Erythro-5-Hydroxy-L-Lysine [extracellular space]. Transport of Erythro-5-Hydroxy-L-Lysinium, Diffusion, no gene assigned. no evidence for such reaction,diffusion is assumed.
- O-Phospho-L-Serine [cytosol] ⇌ O-Phospho-L-Serine [extracellular space]. Transport of O-Phospho-L-Serine, Diffusion, no gene assigned. no evidence for such reaction,diffusion is assumed.
- L-Saccharopinate [cytosol] ⇌ L-Saccharopinate [extracellular space]. Transport of L-Saccharopinate, Extracellular, no gene assigned. no evidence for such reaction,diffusion is assumed.
- Sebacicacid [cytosol] ⇌ Sebacicacid [extracellular space]. Transport of Sebacic Acid by Diffusion, no gene assigned. simple diffusion of fatty acids freely across membranes
- Suberic Acid [cytosol] ⇌ Suberic Acid [extracellular space]. Transport of Suberic Acid by Diffusion, no gene assigned. simple diffusion of fatty acids freely across membranes
- H2O [cytosol] + ATP [cytosol] + Cia-5,8, Tetradecadienoic Acid [cytosol] → H+ [cytosol] + ADP [cytosol] + Orthophosphate [cytosol] + Cia-5,8, Tetradecadienoic Acid [extracellular space]. Transport of Cis-5, 8-Tetradecadienoic Acid, Active Transport, no gene assigned. PMID 24653705, 9831619, 5555776, 23104810. energy required for efflux of long chain fatty acids. We surmised that E. coli already possesses the ability to secrete FFA via native drug efflux pumps or other transport machinery and sought to identify the genes responsible in this study such that they could be overexpressed to allow improved production of FFA.
- Cia-5,8, Tetradecadienoic Acid [cytosol] ⇌ Cia-5,8, Tetradecadienoic Acid [extracellular space]. Transport of Cis-5, 8-Tetradecadienoic Acid, Diffusion, no gene assigned. no evidence for such reaction,diffusion is assumed.
- H2O [cytosol] + ATP [cytosol] + L-Threonate [cytosol] → H+ [cytosol] + ADP [cytosol] + Orthophosphate [cytosol] + L-Threonate [extracellular space]. Transport of L-Threonate by Active Transport, no gene assigned. PMID 10420182. It is of interest therefore that Ortwerth et al.19 demonstrated the rapid transport of another sugar alcohol (threitol) out of the lens in vitro.
- N6,N6,N6-Trimethyl-L-Lysine [cytosol] ⇌ N6,N6,N6-Trimethyl-L-Lysine [extracellular space]. Transport of N6, N6, N6-Trimethyl-L-Lysine, Diffusion, no gene assigned. no evidence for such reaction,diffusion is assumed.
- H2O [cytosol] + ATP [cytosol] + 9E-Tetradecenoic Acid (N-C14:1) [cytosol] → H+ [cytosol] + ADP [cytosol] + Orthophosphate [cytosol] + 9E-Tetradecenoic Acid (N-C14:1) [extracellular space]. Active Transport of Tetradecenoate (N-C14:1), no gene assigned. PMID 24653705, 9831619, 5555776, 23104810. transport of long chain fatty acids, energy dependant. We surmised that E. coli already possesses the ability to secrete FFA via native drug efflux pumps or other transport machinery and sought to identify the genes responsible in this study such that they could be overexpressed to allow improved production of FFA.
- 9E-Tetradecenoic Acid (N-C14:1) [cytosol] ⇌ 9E-Tetradecenoic Acid (N-C14:1) [extracellular space]. Transport of Tetradecenoate (N-C14:1), Diffusion, no gene assigned. transport of long chain fatty acids by diffusion
- H2O [cytosol] + ATP [cytosol] + Thromboxane B2 [cytosol] → H+ [cytosol] + ADP [cytosol] + Orthophosphate [cytosol] + Thromboxane B2 [extracellular space]. Transport of Thromboxane B2, no gene assigned. PMID 15070098. ATP-dependent transport of a novel thromboxane A2 receptor antagonist, [2-(4-chlorophenylsulfonylaminomethyl)indan-5-yl]acetate (Z-335) and its xenobiotic taurine conjugate (Z-335-Tau) by rat bile canalicular membrane vesicles. Thromboxane B2 transport similar to Thromboxane A2 is assumed.
- Urocanate [cytosol] ⇌ Urocanate [extracellular space]. Transport of Urocanate, no gene assigned. no evidence for such reaction,diffusion is assumed.
- Acetyl Isoleucine (Chemspider Id: 9964364) [cytosol] ⇌ Acetyl Isoleucine (Chemspider Id: 9964364) [extracellular space]. Transport of Acetyl Isoleucine, Extracellular, no gene assigned. no evidence for such reaction, diffusion is assumed.
- N-Acetylleucine [cytosol] ⇌ N-Acetylleucine [extracellular space]. Transport of Acetyl Leucine, Extracellular, no gene assigned. no evidence for such reaction, diffusion is assumed.
- Acetylhomoserine [cytosol] ⇌ Acetylhomoserine [extracellular space]. Transport of Acetyl Homoserine, Extracellular, no gene assigned. no evidence for such reaction, diffusion is assumed.
- Phenylacetylglycine [cytosol] ⇌ Phenylacetylglycine [extracellular space]. Transport of Phenylacetylglycine, Extracellular, no gene assigned.
- H2O [cytosol] + ATP [cytosol] + Estriol [cytosol] → H+ [cytosol] + ADP [cytosol] + Orthophosphate [cytosol] + Estriol [extracellular space]. Transport of Estriol, no gene assigned. bile constituent
- Estriol [cytosol] ⇌ Estriol [extracellular space]. HMR 9176, no gene assigned.
- H2O [cytosol] + ATP [cytosol] + Dodecanoic Acid [cytosol] → H+ [cytosol] + ADP [cytosol] + Orthophosphate [cytosol] + Dodecanoic Acid [extracellular space]. Transport of Laurate by Active Transport, no gene assigned. PMID 23104810. energy required for efflux of long chain fatty acids. We surmised that E. coli already possesses the ability to secrete FFA via native drug efflux pumps or other transport machinery and sought to identify the genes responsible in this study such that they could be overexpressed to allow improved production of FFA.
- Dodecanoic Acid [cytosol] ⇌ Dodecanoic Acid [extracellular space]. Transport of Laurate into Extracellular Space, encoded by SLC27A2. PMID 24653705.
- Phenylacetylglycine [cytosol] → Phenylacetylglycine [extracellular space]. Secretion of Phenylacetylglycine, no gene assigned. PMID 19072164. AH: Phenylacetylglycine is found in human urine (PMID:19072164). Somewhat debated in human, appears to be confused with phenylacetylglutamine sometimes (HMDB).
- P-Cresol [extracellular space] → P-Cresol [cytosol]. P-Cresol Uptake into the Liver, no gene assigned. PMID 21343587. AH: p-cresol produced by gut bacteria in the lumen is converted to p-cresol sulfate in the liver.
- P-Cresol Sulfate [cytosol] → P-Cresol Sulfate [extracellular space]. Secretion of P-Cresol Sulfate, no gene assigned. PMID 21343587. AH: p-cresol sulfate produced in the liver is secreted into the blood and circulated.
- Trehalose [extracellular space] ⇌ Trehalose [cytosol]. Transport of Trehalose, Reversible, no gene assigned. PMID 12065209.
- 16Alpha-Hydroxyestrone [cytosol] ⇌ 16Alpha-Hydroxyestrone [extracellular space]. Transport of 16Alpha-Hydroxyestrone, no gene assigned. PMID 24870542. curation of Harvey. Addition of new rxns to Recon for enabling accurate whole-body physiology. Genes/proteins for the metabolic reactions occurance in the respective organ come from Human proteome data by Kim et al. Corresponding metabolites needed to be mentioned with transport reactions.
- Maltotetraose [extracellular space] ⇌ Maltotetraose [cytosol]. Transport of Maltotetraose, Reversible, no gene assigned. PMID 24870542. curation of Harvey. Addition of new rxns to Recon for enabling accurate whole-body physiology. Genes/proteins for the metabolic reactions occurance in the respective organ come from Human proteome data by Kim et al. Corresponding metabolites needed to be mentioned with transport reactions.
- 6,7-Dihydrobiopterin [cytosol] ⇌ 6,7-Dihydrobiopterin [extracellular space]. Transport of 6,7-Dihydrobiopterin, no gene assigned. PMID 24870542. curation of Harvey. Addition of new rxns to Recon for enabling accurate whole-body physiology. Genes/proteins for the metabolic reactions occurance in the respective organ come from Human proteome data by Kim et al. Corresponding metabolites needed to be mentioned with transport reactions.
- 5,6,7,8-Tetrahydrobiopterin [cytosol] ⇌ 5,6,7,8-Tetrahydrobiopterin [extracellular space]. Transport of 5,6,7,8-Tetrahydrobiopterin, no gene assigned. PMID 24870542. curation of Harvey. Addition of new rxns to Recon for enabling accurate whole-body physiology. Genes/proteins for the metabolic reactions occurance in the respective organ come from Human proteome data by Kim et al. Corresponding metabolites needed to be mentioned with transport reactions.
- H+ [extracellular space] + Alanyl-Arginyl-Cysteine [extracellular space] ⇌ H+ [cytosol] + Alanyl-Arginyl-Cysteine [cytosol]. Transport of AlaArgCys, Extracellular, encoded by SLC15A1 or SLC15A2.
- H+ [extracellular space] + Alanyl-Arginyl-Glycine [extracellular space] ⇌ H+ [cytosol] + Alanyl-Arginyl-Glycine [cytosol]. Transport of AlaArgGly, Extracellular, encoded by SLC15A1 or SLC15A2.
- H+ [extracellular space] + Alanyl-Asparaginyl-Leucine [extracellular space] ⇌ H+ [cytosol] + Alanyl-Asparaginyl-Leucine [cytosol]. Transport of AlaAsnLeu, Extracellular, encoded by SLC15A1 or SLC15A2.
- H+ [extracellular space] + Alanyl-Glycyl-Lysine [extracellular space] ⇌ H+ [cytosol] + Alanyl-Glycyl-Lysine [cytosol]. Transport of AlaGlyLys, Extracellular, encoded by SLC15A1 or SLC15A2.
- H+ [extracellular space] + Alanyl-Histidyl-Alanine [extracellular space] ⇌ H+ [cytosol] + Alanyl-Histidyl-Alanine [cytosol]. Transport of AlaHisAla, Extracellular, encoded by SLC15A1 or SLC15A2.
- H+ [extracellular space] + Alanyl-Lysine-Threonine [extracellular space] ⇌ H+ [cytosol] + Alanyl-Lysine-Threonine [cytosol]. Transport of AlaLysThr, Extracellular, encoded by SLC15A1 or SLC15A2.
- H+ [extracellular space] + Arginyl-Alanyl-Alanine [extracellular space] ⇌ H+ [cytosol] + Arginyl-Alanyl-Alanine [cytosol]. Transport of ArgAlaAla, Extracellular, encoded by SLC15A1 or SLC15A2.
- H+ [extracellular space] + Arginyl-Alanine-Phenylalanine [extracellular space] ⇌ H+ [cytosol] + Arginyl-Alanine-Phenylalanine [cytosol]. Transport of ArgAlaPhe, Extracellular, encoded by SLC15A1 or SLC15A2.
- H+ [extracellular space] + Arginyl-Alanyl-Threonine [extracellular space] ⇌ H+ [cytosol] + Arginyl-Alanyl-Threonine [cytosol]. Transport of ArgAlaThr, Extracellular, encoded by SLC15A1 or SLC15A2.
- H+ [extracellular space] + Arginyl-Arginine [extracellular space] ⇌ H+ [cytosol] + Arginyl-Arginine [cytosol]. Transport of ArgArg, Extracellular, encoded by SLC15A1 or SLC15A2.
- H+ [extracellular space] + Arginyl-Arginyl-Lysine [extracellular space] ⇌ H+ [cytosol] + Arginyl-Arginyl-Lysine [cytosol]. Transport of ArgArgLys, Extracellular, encoded by SLC15A1 or SLC15A2.
- H+ [extracellular space] + Arginyl-Arginyl-Metheonine [extracellular space] ⇌ H+ [cytosol] + Arginyl-Arginyl-Metheonine [cytosol]. Transport of ArgArgMet, Extracellular, encoded by SLC15A1 or SLC15A2.
- H+ [extracellular space] + Arginyl-Cystinyl-Glycine [extracellular space] ⇌ H+ [cytosol] + Arginyl-Cystinyl-Glycine [cytosol]. Transport of ArgCysGly, Extracellular, encoded by SLC15A1 or SLC15A2.
- H+ [extracellular space] + Arginyl-Cystinyl-Serine [extracellular space] ⇌ H+ [cytosol] + Arginyl-Cystinyl-Serine [cytosol]. Transport of ArgCysSer, Extracellular, encoded by SLC15A1 or SLC15A2.
- H+ [extracellular space] + Arginyl-Glutamyl-Glutamate [extracellular space] ⇌ H+ [cytosol] + Arginyl-Glutamyl-Glutamate [cytosol]. Transport of ArgGluGlu, Extracellular, encoded by SLC15A1 or SLC15A2.
- H+ [extracellular space] + Arginyl-Glutamyl-Proline [extracellular space] ⇌ H+ [cytosol] + Arginyl-Glutamyl-Proline [cytosol]. Transport of ArgGluPro, Extracellular, encoded by SLC15A1 or SLC15A2.